MNXR154366: Citrate transport via sodium symport periplasm

Reaction: cis-aconitate [side 1] + Na(+) [side 1] = cis-aconitate [side 2] + Na(+) [side 2]
Mass and charge balanced. Transport between compartments.
Compounds:
- cis-aconitate (MNXM1092518; chebi:16383), C6H3O6, charge -3, SMILES O=C([O-])/C=C(/CC(=O)[O-])C(=O)[O-]
- Na(+) (MNXM27; chebi:29101), Na, charge 1, SMILES [Na+]

The same reaction in each source database:
- BiGG ACONCt4pp (Citrate transport via sodium symport periplasm): Cis-Aconitate [cytosol] + Sodium [cytosol] = Sodium [periplasm] + Cis-Aconitate [periplasm]
